Ligand: L-Homoserine
Organism: Homo sapiens

Receptors in cell-cell communication lists:
SLC43A1 (Large neutral amino acids transporter small subunit 3): listed by MEBOCOST; metabolite transporter